Type: protein
Organism: Homo sapiens

Targets:
- [this protein] up-regulates the activity of ISGF3 complex (complex) by relocalization. PMID 17596301
- [this protein] up-regulates SMAD3 by relocalization. PMID 10846168

Regulator: KPNB1
Identifier: Q14974
Protein name: Importin subunit beta-1